Organism: Acetivibrio thermocellus (strain ATCC 27405 / DSM 1237 / JCM 9322 / NBRC 103400 / NCIMB 10682 / NRRL B-4536 / VPI 7372) (Clostridium thermocellum)

Member: D-alanine--D-alanine ligase, gene ddl (Cthe_1938), UniProt A3DGS7, EC 6.3.2.4
  2 D-alanine + ATP = D-alanyl-D-alanine + ADP + phosphate + H(+) [RHEA:11224]
  Cofactors: Mg(2+), Mn(2+)
  Location: Cytoplasm
  Function: Cell wall formation.
  Evidence for the pathway: by sequence model
Member: Phospho-N-acetylmuramoyl-pentapeptide-transferase, gene mraY (Cthe_0976), UniProt A3DE29, EC 2.7.8.13
  UDP-N-acetyl-alpha-D-muramoyl-L-alanyl-gamma-D-glutamyl-meso-2,6-diaminopimeloyl-D-alanyl-D-alanine + di-trans,octa-cis-undecaprenyl phosphate = di-trans,octa-cis-undecaprenyl diphospho-N-acetyl-alpha-D-muramoyl-L-alanyl-D-glutamyl-meso-2,6-diaminopimeloyl-D-alanyl-D-alanine + UMP [RHEA:28386]
  Cofactors: Mg(2+)
  Location: Cell membrane; Multi-pass membrane protein
  Function: Catalyzes the initial step of the lipid cycle reactions in the biosynthesis of the cell wall peptidoglycan: transfers peptidoglycan precursor phospho-MurNAc-pentapeptide from UDP-MurNAc-pentapeptide onto the lipid carrier undecaprenyl phosphate, yielding undecaprenyl-pyrophosphoryl-MurNAc-pentapeptide, known as lipid I.
  Evidence for the pathway: by sequence model
Member: UDP-N-acetylenolpyruvoylglucosamine reductase, gene murB (Cthe_0112), UniProt A3DBM4, EC 1.3.1.98
  UDP-N-acetyl-alpha-D-muramate + NADP(+) = UDP-N-acetyl-3-O-(1-carboxyvinyl)-alpha-D-glucosamine + NADPH + H(+) [RHEA:12248]
  Cofactors: FAD
  Location: Cytoplasm
  Evidence for the pathway: by sequence model
Member: UDP-N-acetylmuramate--L-alanine ligase, gene murC (Cthe_2626), UniProt A3DIP6, EC 6.3.2.8
  UDP-N-acetyl-alpha-D-muramate + L-alanine + ATP = UDP-N-acetyl-alpha-D-muramoyl-L-alanine + ADP + phosphate + H(+) [RHEA:23372]
  Location: Cytoplasm
  Evidence for the pathway: by sequence model
Member: UDP-N-acetylmuramoylalanine--D-glutamate ligase, gene murD (Cthe_1041), UniProt A3DE94, EC 6.3.2.9
  UDP-N-acetyl-alpha-D-muramoyl-L-alanine + D-glutamate + ATP = UDP-N-acetyl-alpha-D-muramoyl-L-alanyl-D-glutamate + ADP + phosphate + H(+) [RHEA:16429]
  Location: Cytoplasm
  Function: Cell wall formation. Catalyzes the addition of glutamate to the nucleotide precursor UDP-N-acetylmuramoyl-L-alanine (UMA).
  Evidence for the pathway: by sequence model
Member: UDP-N-acetylglucosamine--N-acetylmuramyl-(pentapeptide) pyrophosphoryl-undecaprenol N-acetylglucosamine transferase, gene murG (Cthe_0974), UniProt A3DE27, EC 2.4.1.227
  di-trans,octa-cis-undecaprenyl diphospho-N-acetyl-alpha-D-muramoyl-L-alanyl-D-glutamyl-meso-2,6-diaminopimeloyl-D-alanyl-D-alanine + UDP-N-acetyl-alpha-D-glucosamine = di-trans,octa-cis-undecaprenyl diphospho-[N-acetyl-alpha-D-glucosaminyl-(1->4)]-N-acetyl-alpha-D-muramoyl-L-alanyl-D-glutamyl-meso-2,6-diaminopimeloyl-D-alanyl-D-alanine + UDP + H(+) [RHEA:31227]
  Location: Cell membrane; Peripheral membrane protein; Cytoplasmic side
  Evidence for the pathway: by sequence model

Pathway: peptidoglycan biosynthesis (cell wall biogenesis) in Acetivibrio thermocellus (strain ATCC 27405 / DSM 1237 / JCM 9322 / NBRC 103400 / NCIMB 10682 / NRRL B-4536 / VPI 7372) (Clostridium thermocellum).
